Drug: Dicirenone (USAN)
KEGG drug D03792

## Properties
- Formula: C26H36O5
- Exact mass: 428.2563
- Mol weight: 428.56

## Efficacy
- Antihypertensive, Aldosterone antagonist

## Targets
- NR3C2 (MR)

## Pathways of the targets
- Aldosterone-regulated sodium reabsorption (hsa04960)

## Class
- Cardiovascular agent
- DG03231  Antihypertensive
- DG01676  Aldosterone antagonist

## Classification
- Drug groups > Cardiovascular agent > DG03231  Antihypertensive > DG01676  Aldosterone antagonist
- Target-based classification of drugs > Nuclear receptors > Estrogen like receptors > 3-Ketosteroid receptor > NR3C2 (MR)

## Comment
- Spironolactone derivative

## Cross-references
- CAS: 41020-79-5
- PubChem: 17397880
- ChEBI: 177715
- LigandBox: D03792
- J-GLOBAL: J32.843J
